Subunit: SSU72
Organism: Homo sapiens

Complexes listed under this subunit:
SYMPK x2, SSU72 x2 [PDB; PDB:4h3h, PDB:3o2s, PDB:4h3k, PDB:3o2q]
HT_DM_Cluster113: PELI3, CARNMT1, UXS1, PELI1, PELI2, SSU72 [Compleat; PMID 22036573]